Organism: Homo sapiens

Regulation collected from pathway and interaction resources:
1. XRCC1 (DNA repair protein XRCC1) activates [this gene product] [HINT, HPRD, IntAct, Lit-BM-17, SPIKE, Wang; PMID 11467963, 11909950, 15107487, 15520167, 26496610, 29668892, 33961781, 8978692, 15367657, 25423885, 26186194, 16442856, 16713569]
2. APC (Adenomatous polyposis coli protein) inhibits [this gene product] [SPIKE, Wang; PMID 15548520, 17176113]
3. PRKCA (Protein kinase C alpha type) acts on [this gene product] [HPRD, NetworKIN, PhosphoPoint; PMID 2040602, 17570479]
4. HUS1+RAD1+RAD9A complex activates [this gene product] [SPIKE; PMID 15314187]
5. PRMT6 (Protein arginine N-methyltransferase 6) acts on [this gene product] [dbPTM; PMID 16600869]
6. RECQL4 (ATP-dependent DNA helicase Q4) activates [this gene product] [SPIKE; PMID 19567405]
7. STUB1 (E3 ubiquitin-protein ligase CHIP) inhibits [this gene product] [SPIKE; PMID 18313385]
8. Signalling regulators without a cited paper, each acts on [this gene product]: EP300 [iPTMnet]
9. Signalling regulators without a cited paper, each activates [this gene product]: LIG3 [Wang]
10. ATF2 (Cyclic AMP-dependent transcription factor ATF-2) induces transcription of [this gene product] [ExTRI, SIGNOR, TRRUST, DoRothEA confidence D; PMID 10518804, 12909347]
11. MYC (Myc proto-oncogene protein) induces transcription of [this gene product] [DoRothEA-A, HTRI, HTRIdb, RegNetwork, TRED, DoRothEA confidence A; PMID 12695333]
12. SP1 (Transcription factor Sp1) represses transcription of [this gene product] [ExTRI, RegNetwork, TFactS, TRED, TRRD, DoRothEA confidence A; PMID 11032023]
13. Transcription factors without a cited paper, each induces transcription of [this gene product]: TCF3 [KEGG-MEDICUS]
14. Small molecules without a cited paper, each acts on [this gene product]: 126941, 31703, 42890, 6253 [CancerDrugsDB]
15. Methylation at Arg83 by PRMT6 [dbPTM; PMID 16600869]
16. Methylation at Arg152 by PRMT6 [dbPTM; PMID 16600869]
17. Binding partners, no direction known: APEX1 [HINT, HPRD, Lit-BM-17, SPIKE; PMID 17803946, 9207062]; HAP1 [SPIKE; PMID 9207062]; HMGB1 [SPIKE; PMID 17803946]; KAT7 [HPRD, SPIKE; PMID 16169070]; NEIL1 [SPIKE; PMID 15260972]; PCNA [HINT, HPRD, LMPID; PMID 12063248, 25184665]; PNKP [HINT, Lit-BM-17; PMID 11163244, 33961781, 26186194]; TAF1D [HPRD, Lit-BM-17; PMID 15520167]; TLE1 [HPRD, SPIKE; PMID 16169070]; TPP2 [HINT, IntAct; PMID 25910212, 25416956, 31515488]

Intercellular roles and location: intracellular

Target: POLB
Identifier: P06746
Protein name: DNA polymerase beta